Relations of Homo sapiens WDR77 in PhosphoSitePlus, through Pathway Commons

WDR77 has its phosphorylation controlled by CDK4 [PMID 17081983, 17924679, 18187866, 18212344, 18669648, 19362540 and 45 more].
WDR77 has its state changed by CDK4 [PMID 11124803, 12432268, 16163738, 17081983, 17924679, 18187866 and 48 more].